Protein: FGD5 (FYVE, RhoGEF and PH domain containing 5)
Organism: Homo sapiens
Source: PhosphoSitePlus regulatory sites
Protein type: GEF; GEF, Rac/Rho
UniProt: Q6ZNL6

Modified sites with a known effect (1):
- Y820 phosphorylation: TANENDGyVDMSSFN | function: activity, induced; enzymatic activity, induced | process: cytoskeletal reorganization | note: induces its activity as a GEF for Cdc42; responsible for Cdc42 activation and inhibition of thrombin-induced permeability;  not necessary for recruitment of FGD5 to endothelial junctions | PMID 31088862; 31267715
